Organism: Homo sapiens

Causal relations, from stimulus to outcome:
IL6 (Interleukin-6) up-regulates the activity of IL6R by binding.
  Evidence (PMID 18923185; Homo sapiens): IL-6 and IL-11 are the only members of the family that signal via the induction of a gp130 homodimer after binding their specific -receptors, IL-6R and IL-11R. When IL-6 binds to the homodimerized IL-6Rα/gp130Rβ, it results in a signaling cascade that is initiated by the autophoshorylation and activation of JAK.

IL6 up-regulates the activity of IL6ST by binding.
  Evidence (PMID 15895091; Homo sapiens, leukemia cell): A crystal structure of the ligand-binding domains of gp130 in complex with human interleukin-6 (il-6) and its a-receptor (il-6ralpha) revealed a hexameric architecture in which the gp130 membrane-distal regions were approximately 100 a apart, in contrast to the close apposition seen between short cytokine receptor complexes.

IL6 up-regulates the activity of STAT3 (indirect).
  Evidence (PMID 23869758; Rattus norvegicus, skeletal muscle): IL-6 induced dose-dependent increase in satellite cell proliferation by activating the JAK2/STAT3/cyclin D1 pathway.Treatment with 1 ng/ml IL-6 for 3 h significantly increased p-STAT3+/MyoD+ cell numbers by 44% compared to control media only .

IL6 up-regulates IL6R by binding.
  Evidence (PMID 23663276; Homo sapiens, muscle, skeletal muscle): In classical il-6 signaling, the cytokine first binds to the membrane-bound il-6 receptor (il-6r;cd126) that is induced to associate with a homodimer of gp130 which then transmits the intracellular signal.
  Evidence (PMID 8676083; Homo sapiens, neuron, brain): We first observed that cultured mouse embryonic dorsal root ganglia exhibited dramatic neurite extension by simultaneous addition of il-6 and soluble il-6r (sil-6r), a complex that is known to interact with and activate a signal transducing receptor component, gp130
  Evidence (PMID 15895091; Homo sapiens): We show that the augmentation of the il6 signal by recombinant il6 receptors (ril6r) delivery allows the functional recovery of phagocytes in a peritonitis mouse model.

IL6 up-regulates the activity of IL6ST (indirect).
  Evidence (PMID 8511589; in vitro): The biological functions of interleukin-6 (IL-6) are mediated through a signal-transducing component of the IL-6 receptor, gp130, which is associated with the ligand-occupied IL-6 receptor (IL-6R) protein. Binding of IL-6 to IL-6R induced disulfide-linked homodimerization of gp130. Tyrosine kinase activity was associated with dimerized but not monomeric gp130 protein. Substitution of serine for proline residues 656 and 658 in the cytoplasmic motif abolished tyrosine kinase activation and cellular responses but not homodimerization of gp130.

SRC (Proto-oncogene tyrosine-protein kinase Src) up-regulates SRC by phosphorylation at Tyr216 (KLDSGGFyITSRTQF), Tyr419 (RLIEDNEyTARQGAK).
  Evidence (PMID 12753909; Homo sapiens, breast cancer cell): This study establishes that her2/hrg signaling selectively upregulates tyr phosphorylation of c-src at tyr-215 located within the sh2 domain, increases c-src kinase activity
  Evidence (PMID 7578094; Homo sapiens): These data are consistent with autophosphorylation on y-419 as predicted. Intermolecular autophosphorylation is consistent with the ability of srctk to dimerize, which is analogous to activation of receptor tyrosine kinases such as the egf receptor kinase in response to growth factors.

SRC down-regulates the activity of SRC by phosphorylation at Tyr530 (FTSTEPQyQPGENL).
  Evidence (PMID 8755732; Homo sapiens): Rapid digestion of pp60c-src tyrosine kinase (src TK) in combination with electrospray ionization mass spectrometry enabled the determination of the time course for autophosphorylation of three tyrosine sites (Y338, Y419, and Y530) and a correlation with src TK activity. Here, conditions were identified which promoted essentially complete autophosphorylation of y530. Phosphorylation of y530 was directly correlated to a decrease in tyrosine kinase activity

SRC up-regulates the activity of STAT3 by phosphorylation at Tyr705 (DPGSAAPyLKTKFIC).
  Evidence (PMID 14551213; Homo sapiens, HEK-293 cell): In the present study, we have delineated the mechanism by which Galpha16 stimulates STAT3 in human embryonic kidney 293 cells. A constitutively active Galpha16 mutant, Galpha16QL, stimulated STAT3-dependent luciferase activity as well as the phosphorylation of STAT3 at both Tyr705 and Ser727.The involvement of tyrosine kinases such as c-Src and Janus kinase 2 and 3 (JAK2 and JAK3) in Galpha16QL-induced activation of STAT3 was illustrated by the combined use of selective inhibitors and dominant negative mutants.
  Evidence (PMID 9566874; Mus musculus, NIH-3T3 cell): Previous studies have demonstrated that one STAT family member, Stat3, possesses constitutively elevated tyrosine phosphorylation and DNA-binding activity in fibroblasts stably transformed by the Src oncoprotein.We conclude that Stat3 activation by the Src oncoprotein leads to specific gene regulation and that Stat3 is one of the critical signaling pathways involved in Src oncogenesis.

SRC down-regulates the activity of SOCS1 by phosphorylation at Tyr80 (LLDACGFyWGPLSVH).
  Evidence (PMID 31101761; in vitro): SOCS1 is phosphorylated on Y80 by SRC family kinase members SRC and YES1.

SRC up-regulates the activity of SHC1 by phosphorylation at Tyr350 (EPPDHQYyNDFPGKE), Tyr349 (EEPPDHQyYNDFPGK).
  Evidence (PMID 8939605; Homo sapiens): Here, we report the identification of two major and novel Shc tyrosine phosphorylation sites, Y239 and Y240. Y239/240 are co-ordinately phosphorylated by the src protein-tyrosine kinase in vitro, and in response to epidermal growth factor stimulation or in v-src-transformed cells in vivo. phosphorylation of y317 has been implicated in grb2 binding and activation of the ras pathway.

SRC acts, with unknown effect, on GRB2 by phosphorylation at Tyr160 (QVPQQPTyVQALFDF).
  Evidence (PMID 20554525; Homo sapiens, HEK-293 cell): In our work we show that, in contrast to BCR-ABL and prolactin, NPM-ALK phosphorylates Grb2 mainly in Tyr160)Previous reports suggested an inhibitory role of Grb2 Tyr7, Tyr37, Tyr52, and Tyr209 phosphorylation in receptor tyrosine kinase signaling (16) (43). Instead, in our system Grb2 Tyr160 mutation was not show to have a role in ALCL proliferation.

CTF1 (Cardiotrophin-1) up-regulates LIFR by binding.
  Evidence (PMID 11834704; Homo sapiens): We conclude that gp130/lif receptor and et(a) receptor activation are essential for cardiac fibroblast growth by ct-1

CTF1 up-regulates IL6ST by binding.
  Evidence (PMID 9030543; Homo sapiens): In the cos-7 cell line demonstrate that gp130-gp190 heterocomplex formation is essential for ct-1 signaling

PIAS3 (E3 SUMO-protein ligase PIAS3) down-regulates the activity of STAT3 by binding.
  Evidence (PMID 9388184; Homo sapiens): PIAS3 blocked the DNA- binding activity of Stat3 and inhibited Stat3-mediated gene activation. Although Stat1 is also phosphorylated in response to IL-6, PIAS3 did not interact with Stat1 or affect its DNA-binding or transcriptional activity. The results indicate that PIAS3 is a specific inhibitor of Stat3.

PIAS3 down-regulates STAT3 by sumoylation.
  Evidence (PMID 15138572; Homo sapiens): Stat3 mediated signaling pathways can be inhibited by pias3 (protein inhibitor of activated stat3), which was recently found to regulate protein stability and function by its sumo (small-ubiquitin like modifiers) ligase activity in promoting sumoylation of important nuclear proteins.

SOCS1 (Suppressor of cytokine signaling 1) down-regulates Proliferation (phenotype) (indirect).
  Evidence (PMID 24890514; Homo sapiens): Socs1 associates with CSF-1R pTyr-697 and pTyr721 binding sites to inhibit proliferation by an unknown mechanism

SOCS1 down-regulates JAK1 by binding.
  Evidence (PMID 23663276; Homo sapiens): Socs1 and socs3 target jak1 and gp130, respectively, near the plasma membrane to prevent cytoplasmic stats from being activated, whereas pias1 principally targets activated stat1 in the cell nucleus and prevents it from binding to dna.
  Evidence (PMID 11133764; Homo sapiens): Jab/socs1/ssi-1 is an il-2 induced inhibitor of il-2 signaling that functions by inhibiting jak kinase activity

IL6R (Interleukin-6 receptor subunit alpha) up-regulates IL6ST by binding.
  Evidence (PMID 23663276; Homo sapiens): In classical il-6 signaling, the cytokine first binds to the membrane-bound il-6 receptor (il-6r;cd126) that is induced to associate with a homodimer of gp130 which then transmits the intracellular signal.
  Evidence (PMID 11238858; Homo sapiens, lymphoma cell): Part of the receptor for interleukin 6. Binds to il6 with low affinity, but does not transduce a signal. Signal activation necessitate an association with il6st. Activation may lead to the regulation of the immune response, acute-phase reactions and hematopoiesis.

SHC1 (SHC-transforming protein 1) up-regulates GRB2 by binding.
  Evidence (PMID 10523831; Sus scrofa, porcine aortic endothelial cell): Phosphorylation of the adapter protein shc by growth factor receptors provides association sites for grb2-sos, thereby activating the ras/map kinase pathway.
  Evidence (PMID 24737791; Homo sapiens, T-lymphocyte, leukemia cell, lymphoma cell): The signaling mechanism utilizes an adaptor protein, shc, which binds to a phosphotyrosine residue on the il-2/15r?, Resulting in activation of grb2 and onto akt via the shc-grb2-gab2-pi3k-akt signaling pathway to increase cell proliferation and/or survival
  Evidence (PMID 17673906; Mus musculus, 3T3-Swiss albino cell): TGF-beta-induced ShcA phosphorylation induces ShcA association with Grb2 and Sos, thereby initiating the well-characterised pathway linking receptor tyrosine kinases with Erk MAP kinases.
  Evidence (PMID 10207047; Homo sapiens, B-lymphocyte): The results indicate that ship, shc, and grb2 form a ternary complex in stimulated b cells, with grb2 stabilizing the interaction between shc and ship. The interactions between shc, grb2, and ship are therefore analogous to the interactions between shc, grb2, and sos. Shc and grb2 may help to localize ship to the cell membrane, regulating ship's inhibitory function following bcr stimulation.

SHC1 up-regulates SOS1 by binding.
  Evidence (PMID 17673906; Mus musculus, 3T3-Swiss albino cell): TGF-beta-induced ShcA phosphorylation induces ShcA association with Grb2 and Sos, thereby initiating the well-characterised pathway linking receptor tyrosine kinases with Erk MAP kinases.

SHC1 up-regulates the activity of ERK1/2 (protein family) (indirect).
  Evidence (PMID 17673906; Mus musculus, NIH-3T3 cell): We report that upon TGF__ stimulation, the activated TGF__ type I receptor (T_RI) recruits and directly phosphorylates ShcA proteins on tyrosine and serine. This dual phosphorylation results from an intrinsic T_RI tyrosine kinase activity that complements its well_defined serine_threonine kinase function. TGF___induced ShcA phosphorylation induces ShcA association with Grb2 and Sos, thereby initiating the well_characterised pathway linking receptor tyrosine kinases with Erk MAP kinases.

IL6ST (Interleukin-6 receptor subunit beta) up-regulates SHC1 by binding.
  Evidence (PMID 9126968; Homo sapiens): Shc mediates IL-6 signaling by interacting with gp130 and Jak2 kinase.

IL6ST up-regulates the activity of IL6ST by phosphorylation at Ser661 (NVPDPSKsHIAQWSP), Ser659 (WPNVPDPsKSHIAQW).
  Evidence (PMID 8511589; in vitro): The biological functions of interleukin-6 (IL-6) are mediated through a signal-transducing component of the IL-6 receptor, gp130, which is associated with the ligand-occupied IL-6 receptor (IL-6R) protein. Binding of IL-6 to IL-6R induced disulfide-linked homodimerization of gp130. Tyrosine kinase activity was associated with dimerized but not monomeric gp130 protein. Substitution of serine for proline residues 656 and 658 in the cytoplasmic motif abolished tyrosine kinase activation and cellular responses but not homodimerization of gp130.

IL6ST up-regulates ERK1/2 (protein family) (indirect).
  Evidence (PMID 16306329; Homo sapiens): Upon formation of the IL-6/IL-6Ralpha/gp130 hexameric signaling complex, two distinct signaling pathways are activated: 1) Janus kinase (JAK)/signal transducers and activator of transcription (STAT) and 2) the Src homology 2-containing tyrosine phosphatase (SHP-2)/extracellular signal-regulated kinase (ERK)/mitogen-activated protein kinase (MAPK) pathways

IL6ST up-regulates JAK1 by binding.
  Evidence (PMID 24710148; Homo sapiens): The binding of lif to the lifr induces its heterodimerization with gp130. The formation of this complex results in the activation of the receptor-associated janus kinases (jaks), in the phosphorylation of receptor docking sites, and finally in the recruitment of src homology-2 (sh2) domain containing proteins such as stat3 (signal transducer and activator of transcription 3).

IL6ST up-regulates JAK1.
  Evidence (PMID 23663276; Homo sapiens, muscle, skeletal muscle): Il-6 family members typically signal through the common gp130 receptor, with the janus kinase/signal transducer and activator of transcription (jak/stat) pathway being the major intracellular mediator of their effects.

STAT3 (Signal transducer and activator of transcription 3) up-regulates Cell_growth (phenotype) (indirect).
  Evidence (PMID 11426647; Mus musculus): Constitutive activation of Stat3 signaling is accompanied by upregulation of cyclin D1, c-Myc, and Bcl-x, changes consistent with subversion of normal cellular growth and survival control mechanisms.

STAT3 up-regulates Proliferation (phenotype) (indirect).
  Evidence (PMID 25194572; Homo sapiens, satellite cell): STAT3 signaling controls satellite cell expansion and skeletal muscle repair
  Evidence (PMID 30029643; Homo sapiens, mesenchymal stem cell, skeletal muscle): In summary, our results indicate IL-15 can stimulate the proliferation of FAPs through Jak-STAT pathway.
  Evidence (PMID 18177723; Homo sapiens, satellite cell): Altogether, these data demonstrate that IL-6 loss results in deficient STAT3 signaling in activated satellite cells, leading to their reduced proliferation and myogenic progression, and highlight the major role played by the IL-6/STAT3 axis in controlling these processes during compensatory hypertrophy.

STAT3 increases the expression of SOCS3 by transcriptional regulation.
  Evidence (PMID 12565872; Homo sapiens): We also found that the wild type SOCS-3 promoter construct has significantly greater activity in non-small-cell lung cancer cell lines than in normal cells in accordance with STAT3 disregulation in these cells
  Evidence (PMID 11159537; Homo sapiens): STAT3-mediated constitutive expression of SOCS-3 in cutaneous T-cell lymphoma.

LIFR (Leukemia inhibitory factor receptor) up-regulates IL6ST by binding.
  Evidence (PMID 24710148; Homo sapiens): The binding of lif to the lifr induces its heterodimerization with gp130. The formation of this complex results in the activation of the receptor-associated janus kinases (jaks), in the phosphorylation of receptor docking sites, and finally in the recruitment of src homology-2 (sh2) domain containing proteins such as stat3 (signal transducer and activator of transcription 3).

GRB2 (Growth factor receptor-bound protein 2) up-regulates the activity of SOS1 by relocalization.
  Evidence (PMID 10570290; Homo sapiens, U-937 cell; GRB2 associated guanine nucleotide exchange factor Sos activates Ras through the exchange of GDP for GTP): Grb2 binds and activates sos, which then activates ras, and this activates p110 independently of p85.
  Evidence (PMID 8479541; Homo sapiens; GRB2 associated guanine nucleotide exchange factor Sos activates Ras through the exchange of GDP for GTP): Furthermore, our results indicate that the interaction domains of sos1 and grb2 have evolved so as to bind ligands not with maximal strength but with specificities and affinities that maintain cooperativity. Grb2 binds and activates sos, which then activates ras, and this activates p110 independently of p85.
  Evidence (PMID 23452850; Mus musculus, embryonic cell line; GRB2 associated guanine nucleotide exchange factor Sos activates Ras through the exchange of GDP for GTP): Interaction domains of sos1/grb2 are finely tuned for cooperative control of embryonic stem cell fate.

SOCS3 (Suppressor of cytokine signaling 3) down-regulates the activity of IL6ST by binding.
  Evidence (PMID 19620279; Homo sapiens, muscle, skeletal muscle): We now show that SOCS1, SOCS3, and PIAS1 promote myogenic differentiation by specifically inhibiting the LIF-induced JAK1/STAT1/STAT3 pathway via distinct targets; whereas SOCS1 and SOCS3 selectively bind and inhibit JAK1 and gp130, respectively, PIAS1 targets mainly the activated STAT1 and prevents its binding to DNA.
  Evidence (PMID 23454976; Homo sapiens): SOCS3 binds specific receptor-JAK complexes to control cytokine signaling by direct kinase inhibition. The inhibitory protein SOCS3 plays a key part in the immune and hematopoietic systems by regulating signaling induced by specific cytokines. SOCS3 functions by inhibiting the catalytic activity of Janus kinases (JAKs) that initiate signaling within the cell.

SOCS3 down-regulates the activity of STAT3 (indirect).
  Evidence (PMID 24600449; Homo sapiens): A main role of SOCS3 results from its binding to both the JAK kinase and the cytokine receptor, which results in the inhibition of STAT3 activation.

SOCS3 down-regulates STAT3 (indirect).
  Evidence (PMID 21628332; Homo sapiens, macrophage): SOCS3 attenuates IL-6-induced STAT3 anti-inflammatory effects, as well as IL-4-induced insulin receptor substrate-2/PI3K-mediated gene expression.

SOCS3 down-regulates the activity of JAK1 by binding.
  Evidence (PMID 23454976; Homo sapiens): SOCS3 binds specific receptor-JAK complexes to control cytokine signaling by direct kinase inhibition

JAK1 (Tyrosine-protein kinase JAK1) up-regulates the activity of STAT3 by phosphorylation at Tyr705 (DPGSAAPyLKTKFIC).
  Evidence (PMID 19723038; Homo sapiens): The activation of stat-3 is regulated by phosphorylation of tyrosine 705 by receptor and nonreceptor protein tyrosine kinases. These include epidermal growth factor receptor (egfr) kinase, src, janus-activated kinases (jak), and extracellular signal-regulated kinase (erk).
  Evidence (PMID 26260587; Mus musculus): IL10R2 recruits cytoplasmic protein Jak1 followed by phosphorylation of tyrosine at position 705 in the STAT3 (705Y-STAT3) molecule. Phosphorylated STAT3 forms a homodimer, which is then translocated to the nucleus to facilitate transcriptional regulation of target genes.

JAK1 up-regulates the activity of STAT3 by binding.
  Evidence (PMID 24710148; Homo sapiens): The binding of lif to the lifr induces its heterodimerization with gp130. The formation of this complex results in the activation of the receptor-associated janus kinases (jaks), in the phosphorylation of receptor docking sites, and finally in the recruitment of src homology-2 (sh2) domain containing proteins such as stat3 (signal transducer and activator of transcription 3).

SOS1 (Son of sevenless homolog 1) up-regulates the activity of NRAS as a guanine nucleotide exchange factor.
  Evidence (PMID 11560935; Homo sapiens, neuron): Sos and Ras-GRF are two families of guanine nucleotide exchange factors that activate Ras proteins in cells. Sos proteins are ubiquitously expressed and are activated in response to cell-surface tyrosine kinase stimulation Sos1 and Ras-GRF1 activate the Ras proteins Ha-Ras, N-Ras, and Ki-Ras
  Evidence (PMID 21779497; Homo sapiens): Grb2 binds and activates sos, which then activates ras, and this activates p110 independently of p85.

ERK1/2 (protein family: MAPK3, MAPK1) down-regulates LIFR by phosphorylation.
  Evidence (PMID 7777512; Homo sapiens; inferred from 70% family members): Thus, our results identify the human lifr as a substrate for mapk and suggest a mechanism of heterologous receptor regulation of lifr signaling occurring at ser-1044.

ERK1/2 (protein family) down-regulates the activity of SOS1 by phosphorylation at Ser1197 (KAYSPRYsISDRTSI), Ser1132 (TLPHGPRsASVSSIS), Ser1167 (ESAPAESsPSKIMSK).
  Evidence (PMID 20724475; Homo sapiens, lung, breast): ERK activation was sufficient for the SOS1 phosphorylation and resulting inhibition of EGF-induced Ras activation. This result also showed that SOS1 could be phosphorylated by ERK in the absence of association with EGFR at the plasma membrane, which is a phosphotyrosine-dependent process.
  Evidence (PMID 8816480; Chlorocebus aethiops, COS cell): In this report, we describe the identification of five map kinase sites (s-1137, s-1167, s-1178, s-1193, and s-1197) on hsos1Replacing the MAP kinase phosphorylation sites with alanine residues results in an increase in the binding affinity of Grb2 to hSos1

ERK1/2 (protein family) up-regulates Proliferation (phenotype) (indirect).
  Evidence (PMID 11602185; Homo sapiens, monocyte, skeletal muscle): The GM-CSF promoted cell survival and proliferation correlated with MEK-1 dependent ERK1/2, Elk-1 and CREB phosphorylation and Egr-1, c-Fos expression as well as with increased STAT-5, AP-1, c-Myb and NF-kappaB DNA-binding.
  Evidence (PMID 24743741; Homo sapiens): Activation of PDGFRα stimulates proliferation of PDGFRα(+) cells through PI3K-Akt and MEK2-MAPK signaling pathways, and aberrant accumulation of PDGFRα(+) cells was conspicuous in muscles of patients with both genetic and non-genetic muscle diseases.
  Evidence (PMID 20219869; Mus musculus): Furthermore, stimulation of myoblasts with CCL2, CCL3, or CCL4 was sufficient to induce phosphorylation and activation of ERK1/2. This outcome may be functionally important because ERK1/2 activation is a component of the pathway through which many mitogenic growth factors can stimulate cell proliferation.
  Evidence (PMID 19819937; Homo sapiens): In addition to the JAK2–STAT5 pathway, the Ras GTPase–extracellular signal-regulated kinase (Ras–ERK) pathway has also been implicated in signaling of IL-5 and is important for IL-5-dependent cell survival, proliferation and differentiation of eosinophils.
  Evidence (PMID 20219869; Homo sapiens, skeletal muscle): ERK1/2 activation is a component of the pathway through which many mitogenic growth factors can stimulate cell proliferation

ERK1/2 (protein family) down-regulates SOS1 by phosphorylation at Ser1193 (QPTSKAYsPRYSISD), Ser1178 (IMSKHLDsPPAIPPR).
  Evidence (PMID 20724475; Homo sapiens): ERK activation was sufficient for the SOS1 phosphorylation and resulting inhibition of EGF-induced Ras activation. This result also showed that SOS1 could be phosphorylated by ERK in the absence of association with EGFR at the plasma membrane, which is a phosphotyrosine-dependent process.

ERK1/2 (protein family) down-regulates BRAF by phosphorylation at Thr401 (STTGLSAtPPASLPG).
  Evidence (PMID 21135229; Homo sapiens): We show that b-raf is a calcineurin substrate;among calcineurin target residues on b-raf is t401, a site of negative feedback phosphorylation by erk1/2. Blocking calcineurin activity in _ cells prevents dephosphorylation of b-raf t401 and decreases b-raf and erk1/2 activities.

ERK1/2 (protein family) up-regulates ELK1 by phosphorylation at Ser383 (IHFWSTLsPIAPRSP), Ser324 (RDLELPLsPSLLGGP), Thr336 (GGPGPERtPGSGSGS), Ser389 (LSPIAPRsPAKLSFQ), Ser422 (LSTPVVLsPGPQKP).
  Evidence (PMID 7618106; Homo sapiens): The tcf protein elk-1 is phosphorylated by the jnk and erk groups of mitogen-activated protein (map) kinases causing increased dna binding, ternary complex formation, and transcriptional activation
  Evidence (PMID 7889942; Homo sapiens): Erki phosphorylates five c-terminal sites in elk-i (s324, t336, s383, s389 and s422) with varying degrees of efficiency.

ERK1/2 (protein family) down-regulates the activity of MEK1/2 (protein family) by phosphorylation.
  Evidence (PMID 10567369; Homo sapiens, HEK-293 cell): An ERK2-binding site at the N terminus of MEK1 was reported to mediate their stable association. We examined the importance of this binding site in the feedback phosphorylation of mek1 on thr(292) and thr(386) by erk2
  Evidence (PMID 14993270; Chlorocebus aethiops, COS cell): We propose that activation of erk during adhesion creates a feedback system in which erk phosphorylates mek1 on t292, and this in turn blocks additional s298 phosphorylation in response to integrin signaling.

ERK1/2 (protein family) up-regulates the activity of ELK1 by phosphorylation.
  Evidence (PMID 23616010; Homo sapiens): Erk also undergoes rapid translocation into the nucleus, where it phosphorylates and activates a variety of transcription factor targets, including sp1, e2f, elk-1, and ap1.

ERK1/2 (protein family) down-regulates the activity of BRAF by phosphorylation at Ser151 (VARSNPKsPQKPIVR).
  Evidence (PMID 21478863; Homo sapiens, melanoma cell): We show that overactivation of the MAPK pathway, induced by the oncogenic Ras in melanoma, induces constitutive phosphorylation of BRAF on Ser151 by ERK, which inhibits NRAS-BRAF interaction

NRAS (GTPase NRas) up-regulates the activity of BRAF by binding.
  Evidence (PMID 21779497; Homo sapiens): The raf family of proteins (raf-1, a-raf, and b-raf) is serine/threonine kinases that bind to the effector region of ras-gtp, thus inducing translocation of the protein to the plasma membrane. Once there, raf proteins are activated and phosphorylated by different protein kinases.

BRAF (Serine/threonine-protein kinase B-raf) up-regulates the activity of ERK1/2 (protein family) (indirect).
  Evidence (PMID 21900390; Homo sapiens): RAF, a cytoplasmic serine-threonine protein kinase, is a member of the RAS-RAF-MEK-ERK cell-signaling pathway [also known as the MAP kinase (MAPK) pathway], and it plays an essential role in mediating cellular differentiation, proliferation, senescence, and survival in response to extracellular cues. Raf phosphorylates and activates MAP-ERK kinase (MEK), which phosphorylates and activates extracellular signal-regulated kinase (ERK).

BRAF up-regulates the activity of MEK1/2 (protein family) by phosphorylation.
  Evidence (PMID 21900390; Homo sapiens): BRAFV600E has been shown to initiate thyroid follicular cell transformation. The BRAFV600E mutation disrupts the hydrophobic interaction, enabling the BRAF kinase to fold into a catalytically active formation, resulting in an almost 500-fold increase in kinase activity. Mutant BRAF can dimerize and activate MEK without Ras activation.
  Evidence (PMID 8413257; in vitro): Raf-1 phosphorylation of MEK activated it, as judged by its ability to stimulate the phosphorylation of myelin basic protein by glutathione S-transferase-ERK1.
  Evidence (PMID 8131746; Mus musculus): Activation of mek family kinases requires phosphorylation of two conserved ser/thr residueserine residues 218 and 222 of human mek1 are the primary sites for phosphorylation by c-raf.

BRAF down-regulates the activity of BRAF by phosphorylation at Ser467 (GQRIGSGsFGTVYKG), Ser465 (TVGQRIGsGSFGTVY), Ser614 (SHQFEQLsGSILWMA).
  Evidence (PMID 31929109; Homo sapiens): We previously identified that BRAFWT can autophosphorylate its P-loop (Ser-465/Ser-467) to inactivate itself in the absence of native substrate MEK
  Evidence (PMID 27345148; Homo sapiens, HEK-293T cell): The phosphorylation of S614 is mitogen inducible and the result of autophosphorylation. These data suggest that phosphorylation at this site is inhibitory, and part of the physiological shut-down mechanism of BRAF signalling.

BRAF up-regulates MEK1/2 (protein family) by phosphorylation.
  Evidence (PMID 8668348; Homo sapiens): We show that, consequently, b-raf interacts with mek-1 and mek-2 with a better affinity than does c-raf-1, thus strengthening the notion that b-raf is a stronger mek activator than c-raf-l.

ELK1 (ETS domain-containing protein Elk-1) up-regulates Cell_growth (phenotype) (indirect).
  Evidence (PMID 23426362; Homo sapiens): AR required ELK1 to up-regulate a major subset of its target genes that was strongly and primarily enriched for cell growth functions

MEK1/2 (protein family: MAP2K2, MAP2K1) up-regulates the activity of ERK1/2 (protein family) by phosphorylation.
  Evidence (PMID 11730323; Mus musculus): Raf proteins have been shown to phosphorylate and activate MAPKKs (MAP kinase kinases) called MEKs (MAPK or ERK kinases) which in turn phosphorylate and activate MAPKs (MAP kinases) called ERKs

MEK1/2 (protein family) up-regulates ERK1/2 (protein family) by phosphorylation.
  Evidence (PMID 11971971; Homo sapiens): Mapk1 is phosphorylated by map2k1/mek1 and map2k2/mek2 on thr-185 and tyr-187 in response to external stimuli like insulin or ngf. Both phosphorylations are required for activity.

MEK1/2 (protein family) down-regulates MEK1/2 (protein family) (indirect).
  Evidence (PMID 18481201; Homo sapiens): Pd98059, a specific inhibitor of mek in addition, immunoblot and immunostaining analysis revealed that phosphorylation of erk was increased by treatment with sb203580;whereas pd98059 increased the phosphorylation of p38, which implies a seesaw-like balance between erk and p38 phosphorylation.

Genes: BRAF, CTF1, ELK1, GRB2, IL6, IL6R, IL6ST, JAK1, LIFR, MAP2K1, MAP2K2, MAPK1, MAPK3, NRAS, PIAS3, SHC1, SOCS1, SOCS3, SOS1, SRC, STAT3

Pathway: IL6 Signaling
SIGNOR pathway: SIGNOR-IL6View

IL(Interleukin)-6 is a pleiotropic cytokine playing a role in many physiological and pathological processes, including inflammation, hematopoiesis, and oncogenesis It participates in the regulation of cell growth, gene activation, proliferation, survival, and differentiation. IL-6 belongs to a family of related cytokines that includes leukemia inhibitory factor (LIF), oncostatin M (OSM), cardiotrophin-1 (CTF1), ciliary neurotrophic factor (CNTF) etc. all of which initiate signaling through a signal transducing receptor (gp130, LIFR, OSMR). IL-6, IL-11 and CNTF first bind specifically to their respective non-signaling α-receptor subunits that are involved in recognition of the IL-6-type cytokines (IL-6Rα, IL11Rα, and CNTFRα). IL-6 stimulates homodimerization of gp130/IL6ST resulting in the activation of the JAK/STAT (Janus kinase/signal transducer and activator of transcription). Other cytokines of the family (e.g., LIF, CTF1, CNTF, OSM) stimulate heterodimerization of LIFR and gp130. The signal transducing chains gp130, LIFR and OSMR binds to JAK1, JAK2 and TYK2 . Among these, JAK1 plays an essential role in IL6 signalling. All IL-6-type cytokines potently activate STAT3, and STAT1. SOCS proteins are the feedback inhibitors. SOCS1 and SOCS3 are functionally related and inhibit IL-6-type cytokine signalling. Gp130 is ubiquitously expressed and the specific cell response to a given IL-6 type cytokine, is the result of the restricted expression of the other receptor subunits (the alfa -receptor).